KEGG Pathway analysis of IFNg protein in tuberculosis disease
Exploring the Potential of Interferon Gamma Gene as Major Immune Responder for Bovine Tuberculosis in River Buffalo. Maryam Javed, et al. Biomed Res Int. 2021;2021:5532864. PMC8046533, F3

KEGG Pathway analysis of IFNg protein in tuberculosis disease. The role of IFNg is represented in the inhibition of antigen-presenting cells through the JAK and STAT pathways.

Possible Homo sapiens genes, matched automatically to the figure's text: MADD, CASP9, INA, IL4, MYC, CD14
